ITPK1, inositol-tetrakisphosphate 1-kinase (Macaca mulatta)
===========================================================

Lipid-related gene in the LIPID MAPS Proteome Database (LMP014275). Gene ID 698756. UniProt F6R3F2.

Alternate names: inositol-tetrakisphosphate 1-kinase; inositol 1,3,4-triphosphate 5/6 kinase;
Map Location: chromosome:7
KEGG pathways: Inositol phosphate metabolism; Metabolic pathways; Phosphatidylinositol signaling system
GO function: ATP binding (IEA); inositol-1,3,4-trisphosphate 5-kinase activity (IEA); inositol-1,3,4-trisphosphate 6-kinase activity (IEA); inositol tetrakisphosphate 1-kinase activity (IEA); magnesium ion binding (IEA)
GO process: inositol trisphosphate metabolic process (IEA)
GO component: intracellular (IEA)
Domains: ATP-grasp fold; Inositol-tetrakisphosphate 1-kinase